Organism: Homo sapiens (Human)

Member: Dehydrodolichyl diphosphate synthase complex subunit DHDDS, gene DHDDS, UniProt Q86SQ9, EC 2.5.1.87
  n isopentenyl diphosphate + (2E,6E)-farnesyl diphosphate = a di-trans,poly-cis-polyprenyl diphosphate + n diphosphate [RHEA:53008] PMID:25066056, PMID:28842490, PMID:32817466, PMID:33077723
  Cofactors: Mg(2+)
  Regulation: Activated by phospholipids including cardiolipin, phosphatidylcholine, phosphatidylethanolamine, phosphatidylinositol and phosphatidylserine.
  Location: Endoplasmic reticulum membrane; Peripheral membrane protein
  Function: With NUS1, forms the dehydrodolichyl diphosphate synthase (DDS) complex, an essential component of the dolichol monophosphate (Dol-P) biosynthetic machinery (PubMed:25066056, PubMed:28842490, PubMed:32817466, PubMed:33077723). Both subunits contribute to enzymatic activity, i.e. condensation of multiple copies of isopentenyl pyrophosphate (IPP) to farnesyl pyrophosphate (FPP) to produce dehydrodolichyl diphosphate (Dedol-PP), a precursor of dolichol phosphate which is utilized as a sugar carrier in protein glycosylation in the endoplasmic reticulum (ER) (PubMed:25066056, PubMed:28842490, PubMed:32817466, PubMed:33077723). Synthesizes long-chain polyprenols, mostly of C95 and C100 chain length (PubMed:32817466). Regulates the glycosylation and stability of nascent NPC2, thereby promoting trafficking of LDL-derived cholesterol (PubMed:21572394).
  Evidence for the pathway: experimental (PMID:28842490)
Member: Glycine N-acyltransferase-like protein 3, gene GLYATL3, UniProt Q5SZD4, EC 2.3.1.13
  an acyl-CoA + glycine = an N-acylglycine + CoA + H(+) [RHEA:19869]
  (9Z)-octadecenoyl-CoA + glycine = N-(9Z-octadecenoyl)glycine + CoA + H(+) [RHEA:51272]
  hexadecanoyl-CoA + glycine = N-hexadecanoylglycine + CoA + H(+) [RHEA:58536]
  Function: Catalyzes the conjugation of long-chain fatty acyl-CoA thioester and glycine to produce long-chain N-(fatty acyl)glycine, an intermediate in the primary fatty acid amide biosynthetic pathway.
  Evidence for the pathway: by similarity
Member: Dehydrodolichyl diphosphate synthase complex subunit NUS1, gene NUS1, UniProt Q96E22, EC 2.5.1.87
  n isopentenyl diphosphate + (2E,6E)-farnesyl diphosphate = a di-trans,poly-cis-polyprenyl diphosphate + n diphosphate [RHEA:53008] PMID:25066056, PMID:28842490, PMID:32817466
  Cofactors: Mg(2+)
  Regulation: Activated by phospholipids including cardiolipin, phosphatidylcholine, phosphatidylethanolamine, phosphatidylinositol and phosphatidylserine.
  Location: Endoplasmic reticulum membrane; Multi-pass membrane protein
  Evidence for the pathway: experimental (PMID:25066056, PMID:28842490)

Pathway: Lipid metabolism in Homo sapiens (Human).
